Pathway figure: Insulin/FOXO Signaling Regulates Ovarian Prostaglandins Critical for Reproduction
Paper: Insulin/FOXO Signaling Regulates Ovarian Prostaglandins Critical for Reproduction. Johnathan W. Edmonds, et al. Dev Cell. ;19(6):858-871. PMC3026445, F8

Caption: (A) Cell type and molecular regulation. DAF-16 promotes intestinal PUFA biosynthesis through increased expression of fat genes and inhibits yolk lipoprotein complex formation required to transport PUFAs to oocytes. Increased DAF-16 activity shifts the PG balance, favoring those PGs requiring de novo PUFA synthesis over those requiring PUFA transport to distant sites. Yolk provides oocytes with PUFAs for synthesizing F-series PGs that promote sperm guidance. PUFAs negatively regulate DAF-16 to promote oocyte yolk endocytosis and PG synthesis. See text for additional details.(B) Prostaglandin synthesis machinery in mammals and predicted C. elegans pathway. The C. elegans genome encodes homologs of mammalian enzymes that synthesize and modify PGs, with the lone exception being PG G/H synthase. Red color indicates steps required for sperm guidance, based on genetic or biochemical studies (this study and ). Red arrows indicate biochemically conserved steps. See text for additional details.
